# GCDH, glutaryl-CoA dehydrogenase (Macaca mulatta)

Lipid-related gene in the LIPID MAPS Proteome Database (LMP014133). Gene ID 716935. UniProt F6YXK0, F7F1J7.

Alternate names: glutaryl-CoA dehydrogenase; glutaryl-Coenzyme A dehydrogenase;
Map Location: chromosome:19
Similarity: Belongs to the acyl-CoA dehydrogenase family.
KEGG pathways: Fatty acid degradation; Lysine degradation; Lysine degradation, lysine => saccharopine => acetoacetyl-CoA; Metabolic pathways; Tryptophan metabolism
GO function: flavin adenine dinucleotide binding (IEA); glutaryl-CoA dehydrogenase activity (IEA)
GO component: mitochondrial inner membrane (IEA)
Domains: Acyl-CoA dehydrogenase, conserved site; Acyl-CoA dehydrogenase/oxidase C-terminal; Acyl-CoA dehydrogenase/oxidase, N-terminal; Acyl-CoA dehydrogenase/oxidase, N-terminal and middle domain; Acyl-CoA oxidase/dehydrogenase, central domain